5-(N-methyl-N-propargylaminomethyl)-8-hydroxyquinoline
Mus musculus, Comparative Toxicogenomics Database, MeSH C517687

Interactions in context:
- 5-(N-methyl-N-propargylaminomethyl)-8-hydroxyquinoline inhibits the reaction [Cyclophosphamide results in decreased expression of CTSL mRNA] (PMID 30760223)
- 5-(N-methyl-N-propargylaminomethyl)-8-hydroxyquinoline inhibits the reaction [Cyclophosphamide results in increased expression of ERCC2 mRNA] (PMID 30760223)
- 5-(N-methyl-N-propargylaminomethyl)-8-hydroxyquinoline inhibits the reaction [Cyclophosphamide results in increased expression of LAMA5 mRNA] (PMID 30760223)
- 5-(N-methyl-N-propargylaminomethyl)-8-hydroxyquinoline inhibits the reaction [Cyclophosphamide results in decreased expression of PER1 mRNA] (PMID 30760223)
- 5-(N-methyl-N-propargylaminomethyl)-8-hydroxyquinoline inhibits the reaction [Cyclophosphamide results in increased expression of TNFRSF19 mRNA] (PMID 30760223)

Effects on cell and tissue processes:
- 5-(N-methyl-N-propargylaminomethyl)-8-hydroxyquinoline inhibits the reaction [Cyclophosphamide results in decreased anagen], in Animal Fur (PMID 30760223)
